# Small ribosomal subunit processome
Organism: Saccharomyces cerevisiae S288C
Complex Portal accession: CPX-1604
Also called: Small-subunit processome; SSU processome complex

Mediates the early stages of maturation of the small ribosomal subunit by coupling RNA folding to subsequent RNA cleavage and processing steps. A 47S precursor transcript contains coding segments for the small ribosomal subunit (18S) and large ribosomal subunit (28S and 5.8S) and regulatory regions including the 5' external transcribed spacer (5' ETS). The SSU processome binds to the 5' ETS and cleaves the precursor transcript at site A1, which separates the 5′ ETS and 18S segments. and then drives the transition toward a pre-40S particle.

Properties: The SSU processome proteins contain multiple beta-propellers (WD40 domains) and helical-repeat structures. Helical-repeat elements are frequently used to encapsulate RNA and protein elements, and act near the 5' and central domains to encapsulate and stabilize the conformation of RNA helices. UTP-A (CPX-1409) forms the base of the SSU processome, where it acts as a central scaffold that recognizes the first three helices of the 5' ETS. U3 snoRNA occupies a central position within the SSU processome and reaches from the outside into the core of the particle. By base-pairing with its 5' and 3' hinges to nucleotides within the 5' ETS, it rigidifies the structural scaffold provided by the 5' ETS. The 5' end of U3 snoRNA reaches further into the center of the SSU processome and base-pairs with two regions of the pre-18S rRNA. The GTPase BMS1 and the MPP10 complex (CPX-1893) are positioned in the core of the SSU processome.

Gene Ontology: nucleolus (GO:0005730); small-subunit processome (GO:0032040); snoRNA binding (GO:0030515); maturation of SSU-rRNA (GO:0030490)

Components:
the complex UTP-A complex (CPX-1409)
the complex UTP-B complex (CPX-1410)
the complex RCL1-BMS1 40S ribosomal subunit maturation complex (CPX-1606)
the complex NOP14-NOC4 complex (CPX-1735)
the complex MPP10 complex (CPX-1893)
NOP1 (rRNA 2'-O-methyltransferase fibrillarin, UniProt P15646)
RRP7 (Ribosomal RNA-processing protein 7, UniProt P25368)
KRR1 (KRR1 small subunit processome component, UniProt P25586)
SOF1 (Protein SOF1, UniProt P33750)
UTP11 (U3 small nucleolar RNA-associated protein 11, UniProt P34247)
UTP20 (U3 small nucleolar RNA-associated protein 20, UniProt P35194)
UTP30 (Ribosome biogenesis protein UTP30, UniProt P36144)
ENP1 (Essential nuclear protein 1, UniProt P38333)
SNU13 (13 kDa ribonucleoprotein-associated protein, UniProt P39990)
UTP7 (U3 small nucleolar RNA-associated protein 7, UniProt P40055)
LCP5 (U3 small nucleolar ribonucleoprotein protein LCP5, UniProt P40079)
FAF1 (Protein FAF1, UniProt P40546)
ENP2 (Ribosome biogenesis protein ENP2, UniProt P48234)
UTP22 (U3 small nucleolar RNA-associated protein 22, UniProt P53254)
KRE33 (RNA cytidine acetyltransferase, UniProt P53914)
ECM16 (Probable ATP-dependent RNA helicase DHR1, UniProt Q04217)
UTP14 (U3 small nucleolar RNA-associated protein 14, UniProt Q04500)
RRP5 (rRNA biogenesis protein RRP5, UniProt Q05022)
FCF1 (rRNA-processing protein FCF1, UniProt Q05498)
EMG1 (Ribosomal RNA small subunit methyltransferase NEP1, UniProt Q06287)
RRP9 (Ribosomal RNA-processing protein 9, UniProt Q06506)
BUD21 (U3 small nucleolar RNA-associated protein 16, UniProt Q08492)
FCF2 (rRNA-processing protein FCF2, UniProt Q12035)
SAS10 (Something about silencing protein 10, UniProt Q12136)
NOP56 (Nucleolar protein 56, UniProt Q12460)
NOP58 (Nucleolar protein 58, UniProt Q12499)
PNO1 (Pre-rRNA-processing protein PNO1, UniProt Q99216)
RNA URS0000444F9B_559292

All protein subunits: BMS1, BUD21, DIP2, ECM16, EMG1, ENP1, ENP2, FAF1, FCF1, FCF2, IMP3, IMP4, KRE33, KRR1, LCP5, MPP10, NAN1, NOC4, NOP1, NOP14, NOP56, NOP58, PNO1, PWP2, RCL1, RRP5, RRP7, RRP9, SAS10, SNU13, SOF1, UTP10, UTP11, UTP13, UTP14, UTP15, UTP18, UTP20, UTP21, UTP22, UTP30, UTP4, UTP5, UTP6, UTP7, UTP8, UTP9
PDB structures: 5tzs, 4clq, 4M5D
Evidence: biological system reconstruction evidence based on inference from background scientific knowledge used in manual assertion (ECO:0005547)
References: PMID 27980088, PMID 28945246, PMID 29712726